CPLX4 (Homo sapiens): relations recorded in Comparative Toxicogenomics Database
Pathway Commons computed the links between genes from records about chemicals. Many just mean that two genes share a chemical or a treatment in the cited papers.

CPLX4 is affected by 4,4'-sulfonyldiphenol [PMID 31601247]; CGP 52608 [PMID 28238834]; S-(1,2-dichlorovinyl)-L-cysteine [PMID 35811015]; benzo[a]pyrene [PMID 27901495]; bisphenol A [PMID 31601247]; fulvestrant [PMID 31601247]; lead(0) [PMID 28903495]; lipopolysaccharide [PMID 35811015].
CPLX4 is in a complex with RORA.